2-hydroxy-7-methoxy-5-methyl-1-naphthoate---CoA ligase
KEGG ortholog K20423
Symbol: ncsB2
EC: 6.2.1.43

## Reactions catalysed
  ATP + 2-Hydroxy-7-methoxy-5-methyl-1-naphthoate + CoA <=> AMP + Diphosphate + 2-Hydroxy-7-methoxy-5-methyl-1-naphthoyl-CoA (R10771)

## Pathways
  Biosynthesis of enediyne antibiotics (map01059)
  Metabolic pathways (map01100)
  Biosynthesis of secondary metabolites (map01110)

## Modules
  Neocarzinostatin naphthoate moiety biosynthesis, malonyl-CoA => 2-hydroxy-5-methyl-1-naphthoate => 2-hydroxy-7-methoxy-5-methyl-1-naphthoyl-CoA (M00830)

## Functional classification
  KEGG Orthology (KO) > Brite Hierarchies > Protein families: metabolism > Polyketide biosynthesis proteins
  Enzymes > 6. Ligases > 6.2  Forming carbon-sulfur bonds > 6.2.1  Acid-thiol ligases > 6.2.1.43  2-hydroxy-7-methoxy-5-methyl-1-naphthoate---CoA ligase
  Polyketide biosynthesis proteins > Polyketide tailoring proteins > Others

## Cross-references
  COG: COG1021

## References
  Cooke HA et al. Characterization of NcsB2 as a promiscuous naphthoic acid/coenzyme A ligase integral to the biosynthesis of the enediyne antitumor antibiotic neocarzinostatin. J Am Chem Soc 129:7728-9 (2007) doi:10.1021/ja071886a
